MNXR132439: reaction in the MetaNetX namespace

Reaction: R-FNR (MNXM165104) + Oxidized ferredoxin I (MNXM53146) = R-FNR-FdI complex (MNXM168973)
Not balanced or not checked.

The same reaction in each source database:
- SABIO-RK 13895: Oxidized ferredoxin I + R-FNR = R-FNR-FdI complex
